Betrixaban Action Pathway (SMP0126432, PW128030)

Organism: Homo sapiens
Category: Metabolite Pathway / Drug Action

Description:
Betrixaban is an anticoagulant that targets and inhibits factor Xa in order to prevent venous thromboembolism. Due to its interaction with factor Xa, the coagulant factor is no longer free and unable to form the prothrombinase complex. Betrixaban is administered orally and rapidly absorbed, if taken with the consumption of food its bioavailability will be reduced greatly. It has minimal hepatic metabolism due to this does not run the risk of accumulation if the liver is impaired. It is mainly eliminated via the gastrointestinal system, feces and urine. Some possible adverse effects are bleeding, hypersensitivity and minimal hepatotoxicity. The anticoagulant does interact with food, this means herbs and supplements with anticoagulant and antiplatelet activity should be avoided such as garlic, ginger, bilberry, dansen, piracetam and ginkgo biloba. Betrixaban should be taken with food despite the bioavailability being decreased and this should also be taken at the same time every day.

Proteins:
Coagulation factor VII (F7, P08709); Tissue factor (F3, P13726); Coagulation factor IX (F9, P00740); Prothrombin (F2, P00734); Coagulation factor VIII (F8, P00451); Coagulation factor V (F5, P12259); Coagulation factor X (F10, P00742); Plasminogen (PLG, P00747)

Compounds and other labels in the diagram:
Calcium

References:
PMID 23487517, PMID 18096568, PMID 19297154, PMID 6688357, PMID 2990550, PMID 14702039, PMID 2318848, PMID 3030813